# 3'-Keto-3'-deoxy-AMP
KEGG compound C07025

Properties:
  Formula: C10H12N5O7P
  Exact mass: 345.0474
  Mol weight: 345.21

Reactions:
  3'-Keto-3'-deoxy-ATP <=> 3'-Keto-3'-deoxy-AMP + Diphosphate (R05669, EC 3.-.-.-)
  3'-Keto-3'-deoxy-AMP <=> 3'-Amino-3'-deoxy-AMP (R05670, EC 2.-.-.-)

Pathways:
  Biosynthesis of various antibiotics (map00998)
  Metabolic pathways (map01100)
  Biosynthesis of secondary metabolites (map01110)

Modules:
  Puromycin biosynthesis, ATP => puromycin (M00889)

Cross-references:
  PubChem: 9237
  ChEBI: 28722
  J-GLOBAL: J2.764.870C
